ZNF253 (zinc finger protein 253)
Signalling relations curated in SPIKE. Organism: Homo sapiens.

Interacts with: AKR1A1 (IP) [PMID 17353931]; AKR1B1 (Y2H) [PMID 17145710]